Reaction: 1-Eicosatrienoylglycerophosphoethanolamine (Delta 11, 14, 17), Lpe (20:3) (MNXM744825) [side 1] = 1-Eicosatrienoylglycerophosphoethanolamine (Delta 11, 14, 17), Lpe (20:3) (MNXM744825) [side 2]
Mass and charge balanced. Transport between compartments.
Compounds:
- 1-Eicosatrienoylglycerophosphoethanolamine (Delta 11, 14, 17), Lpe (20:3) (MNXM744825; biggM:pe203_hs), C25H46NO7P, charge 0, SMILES CC/C=C/C/C=C/C/C=C/CCCCCCCCCC(=O)OC[C@@H](O)COP(=O)(O)OCCN

The same reaction in each source database:
- BiGG: 1-Eicosatrienoylglycerophosphoethanolamine (Delta 11, 14, 17), Lpe (20:3) [model boundary] = 1-Eicosatrienoylglycerophosphoethanolamine (Delta 11, 14, 17), Lpe (20:3) [extracellular]
- BiGG: 1-Eicosatrienoylglycerophosphoethanolamine (Delta 11, 14, 17), Lpe (20:3) [cytosol] = 1-Eicosatrienoylglycerophosphoethanolamine (Delta 11, 14, 17), Lpe (20:3) [extracellular]

Names: Exchange of 1-Eicosatrienoylglycerophosphoethanolamine (Delta 11, 14, 17), Lpe (20:3); 1-Eicosatrienoylglycerophosphoethanolamine (Delta 11, 14, 17), Lpe (20:3), Vescicular

Source identifiers: BiGG EX_pe203_hs_e, BiGG PE203_HSt1e
MetaNetX MNXR156999
